Pathway figure: Explanations of impaired effect of tolerogenic DCs in vaccine generated from patients with chronic hyperglycemia
Paper: Cell Based Therapy for Type 1 Diabetes: Should We Take Hyperglycemia Into Account?. Anna Grohová, et al. Front Immunol. 2019;10:79. PMC6370671, Figure 2
Candidate Homo sapiens genes, from OCR of the figure and alias matching: CD274, WNT9B, WNT11, WNT9A, NFKB1, WNT8A, WNT2B, LILRB4, VDR, WNT16, WNT8B, NELFCD, WNT7A, WNT7B, WNT4, WNT3, WNT10B, WNT5B, WNT1, WNT2, WNT10A, WNT6, WNT5A, WNT3A

Caption: Potential explanations of impaired effect of tolerogenic DCs in vaccine generated from patients with chronic hyperglycemia. DCs, dendritic cells; cDC, control dendritic cells; tDC, tolerogenic dendritic cells; T regs, T regulatory cells; AGEs, advanced glycation end products; HbA1c, glycated hemoglobin; VDR, vitamin D receptor; vitD2, vitamin D2; DEX, dexamethasone; ROS, reactive oxygen species; NF-κB, nuclear factor-κB; Wnt, wingless/integrated signaling pathway; p38MAPK, p38 mitogen-activated protein kinases; PD-L1, programmed death-ligand 1; IL-T3, immunoglobulin-like transcript 3.
